Reaction: (2S)-2-amino-2'-deoxyadenylo-succinate = dZMP + fumarate
Mass and charge balanced.
Compounds:
- (2S)-2-amino-2'-deoxyadenylo-succinate (MNXM1129320; chebi:172924), C14H15N6O10P, charge -4, SMILES NC1=NC2=C(N=CN2[C@H]2C[C@H](O)[C@@H](COP(=O)([O-])[O-])O2)C(N[C@@H](CC(=O)[O-])C(=O)[O-])=N1
- dZMP (MNXM1129322; chebi:172927), C10H13N6O6P, charge -2, SMILES NC1=NC2=C(N=CN2[C@H]2C[C@H](O)[C@@H](COP(=O)([O-])[O-])O2)C(N)=N1
- fumarate (MNXM737340; chebi:29806), C4H2O4, charge -2, SMILES O=C([O-])/C=C/C(=O)[O-]

The same reaction in each source database:
- KEGG: N6-Succino-2-amino-2'-deoxyadenylate <=> dZMP + Fumarate
- MetaCyc: 2-amino-2'-deoxy-N6-[(2S)-succino]adenylate => dZMP + fumarate
- Rhea: (2S)-2-amino-2'-deoxyadenylo-succinate = dZMP + fumarate

Names: adenylosuccinate lyase
EC numbers: 4.3.2.2 (adenylosuccinate lyase)
Source identifiers: KEGG R12851, MetaCyc RXN-22497, Rhea 67636
MetaNetX MNXR200957
